Target: ABCC5
Organism: Homo sapiens
Identifier: O15440
Protein name: ATP-binding cassette sub-family C member 5

Regulation collected from pathway and interaction resources:
1. AR (Androgen receptor) regulates transcription of ABCC5 [HTRIdb; PMID 20610535]
2. E2F4 (Transcription factor E2F4) regulates transcription of ABCC5 [HTRIdb; PMID 17531812]
3. hsa-miR-129 targets the mRNA of ABCC5 [miRTarBase; PMID 25344911]
4. Small molecules without a cited paper, each acts on ABCC5: 31703, 3385, 60838 [CancerDrugsDB]

Intercellular roles and location: cell surface, extracellular, intracellular, plasma membrane, receptor, transmembrane, transporter